microRNA: hsa-miR-659-3p
Species: Homo sapiens
Database: DIANA-TarBase

Experimentally supported targets (63):
ATP5F1A VCP PUS7 HK1 CDC25B H3C4 UGCG LTBP1 UBAP2L NRP1 DDX5 CLIP2 XPO6 HIF1A MSH6 SACS LAMTOR1 RPS18 ZNF609 H1-2 SEC61A1 SON APOL6 PRSS23 ZNF721
PNISR CAV1 HNRNPR CDKAL1 FARP2 AHNAK TRIP12 PFDN5 TFPI2 COPS3 FBXO38 SOD2 EIF3F STARD7 KANSL3 STARD13 CCND1 HNRNPL MTHFD1 EMP1 EIF4G1 NUDCD3 RPL4 DMXL2 GNPTAB
NCOA3 PTPN1 MYO1B CDCA7L QSER1 B4GALT5 HADHA TOP1 ALAS1 DENND4C PALLD KCNG1 COPB1
